# Ciliary neutrophic factor receptor
Class: catalytic receptor
Family: IL-6 receptor family
Subunits: Ciliary neurotrophic factor receptor α subunit|Leukemia inhibitory factor receptor|Interleukin-6 receptor, β subunit

Ligands:
- Endogenous: CRCF1/CLCF1 heterodimer [CLCF1|CRLF1] (agonist; human)
- Endogenous: ciliary neurotrophic factor [CNTF] (agonist; human)